triphenyltin chloride
Mesocricetus auratus, Comparative Toxicogenomics Database, MeSH C012594

Interactions in context:
- triphenyltin chloride inhibits the reaction [GCG protein results in increased secretion of INS1 protein] (PMID 16837018)
- triphenyltin chloride inhibits the reaction [[Sodium co-treated with GCG protein] results in increased secretion of INS1 protein] (PMID 16837018)
- triphenyltin chloride inhibits the reaction [[GIP protein co-treated with Glucose co-treated with 1-Methyl-3-isobutylxanthine] results in increased abundance of Cyclic AMP] (PMID 9202216)
- triphenyltin chloride inhibits the reaction [[GIP protein co-treated with Glucose] results in increased abundance of Calcium] (PMID 9202216)
- triphenyltin chloride inhibits the reaction [GIP protein results in increased secretion of INS1 protein] (PMID 16837018)
- triphenyltin chloride inhibits the reaction [[Glucose co-treated with GIP protein] results in increased secretion of INS1 protein] (PMID 9202216)
- triphenyltin chloride inhibits the reaction [[Sodium co-treated with GIP protein] results in increased secretion of INS1 protein] (PMID 16837018)
- triphenyltin chloride inhibits the reaction [Dihydroxyacetone promotes the reaction [Glucose results in increased secretion of INS protein]] (PMID 22664483)
- triphenyltin chloride inhibits the reaction [formycin promotes the reaction [Glucose results in increased secretion of INS protein]] (PMID 22664483)
- triphenyltin chloride inhibits the reaction [Glucose results in increased secretion of INS protein] (PMID 22664483)
- triphenyltin chloride inhibits the reaction [Glyceraldehyde promotes the reaction [Glucose results in increased secretion of INS protein]] (PMID 22664483)
- triphenyltin chloride promotes the reaction [Potassium promotes the reaction [Glucose results in increased secretion of INS protein]] (PMID 22664483)
- triphenyltin chloride promotes the reaction [Tolbutamide promotes the reaction [Glucose results in increased secretion of INS protein]] (PMID 22664483)
- triphenyltin chloride inhibits the reaction [[8-(4-chloro-phenylthio)-2'-O-methyladenosine-3'-5'-cyclic monophosphate co-treated with Sodium] results in increased secretion of INS1 protein] (PMID 16837018)
- triphenyltin chloride inhibits the reaction [[Bucladesine co-treated with Sodium] results in increased secretion of INS1 protein] (PMID 16837018)
- triphenyltin chloride inhibits the reaction [Bucladesine results in increased secretion of INS1 protein] (PMID 16837018)
- triphenyltin chloride inhibits the reaction [[Colforsin co-treated with Sodium] results in increased secretion of INS1 protein] (PMID 16837018)
- triphenyltin chloride inhibits the reaction [Glucose results in increased secretion of INS1 protein] (PMID 9202216)
- triphenyltin chloride inhibits the reaction [[N(6)-benzoyl-cyclic AMP co-treated with Sodium] results in increased secretion of INS1 protein] (PMID 16837018)
